Pathway: alpha-ribazole biosynthesis
Organism: Salmonella paratyphi A (strain AKU_12601)

Class: Nucleoside biosynthesis

Sub-pathway: alpha-ribazole from 5,6-dimethylbenzimidazole
Step 1 of 2: Nicotinate-nucleotide--dimethylbenzimidazole phosphoribosyltransferase, gene cobT (SSPA0800), UniProt B5BG60, EC 2.4.2.21
  5,6-dimethylbenzimidazole + nicotinate beta-D-ribonucleotide = alpha-ribazole 5'-phosphate + nicotinate + H(+) [RHEA:11196]
  Function: Catalyzes the synthesis of alpha-ribazole-5'-phosphate from nicotinate mononucleotide (NAMN) and 5,6-dimethylbenzimidazole (DMB).
  Evidence for the pathway: by sequence model
